MED31: pathway-derived functional interactions
Reactome functional interaction network. Organism: Homo sapiens.

MED31 acts on and is inhibited (-) by [activation, inhibition] TGFB1, TNF, WNT1, WNT10B.
MED31 inhibits (-) and is acted on by [activation, inhibition, same reaction] CEBPA.
MED31 is acted on by [activation] AJUBA.
MED31 is functionally linked, without direction, to [same complex, same reaction, shared input] CREBBP, HELZ2, MED1, NCOA1, NCOA2, NCOA6, RXRA.
MED31 is functionally linked, without direction, to [same complex, shared input] ASH2L, CCNC, CDK8, DPY30, EP300, FAM120B, H3-3A, H3C1, H3C15, H4C1, KDM6A, KMT2D, MED10, MED12, MED13, MED14, MED16, MED17, MED20, MED23, MED24, MED27, MED30, MED4, MED6, MED7, NCOA3, NCOA4, PAGR1, PAXIP1, PPARG, PPARGC1A, PPARGC1B, RBBP5, THRAP3, WDR5.
MED31 is functionally linked, without direction, to [same complex] CDK19, MED11, MED13L, MED15, MED18, MED19, MED21, MED22, MED25, MED26, MED28, MED29, MED8, MED9.
MED31 is functionally linked, without direction, to [same reaction] CARM1, CCND3, CDK4, CEBPB, CHD9, EBF1, PPARA, SMARCD3, TBL1X, TBL1XR1, TGS1.
MED31 is functionally linked, without direction, to [shared input] FABP4, HDAC3, NCOR1, NCOR2.
MED31 is inhibited by (-) [inhibition] CDK5.